Cystic Fibrosis Transmembrane Regulator Function, Decreased leads to Airway Surface Liquid Height, Decreased
Key event relationship 2440, AOP-Wiki
Upstream event: Cystic Fibrosis Transmembrane Regulator Function, Decreased
Downstream event: Airway Surface Liquid Height, Decreased

Taxa (evidence): Homo sapiens (high)
Life stages: All life stages (high)
Sex: Mixed (high)

Part of:
- Oxidative stress Leading to Decreased Lung Function via CFTR dysfunction (AOP 424)

Description:
Serous and glandular secretions of the airway epithelium contribute to the ASL, and epithelial ion channel (e.g. CFTR, ENaC, CaCC, BK) function is critical to normal ASL homeostasis. Should the PCL decrease in depth, liquid will be absorbed from the mucus layer until the necessary depth is restored. Conversely, the mucus layer will absorb surplus PCL to reduce any increase in its depth. The regulation of these reabsorption processes is complex and not fully elucidated (Boucher, 2004). Experimental evidence suggests that the balance between Na+ absorption and Cl− secretion mediated by ENaC and CFTR plays a major role, with the ion channels affecting each other’s activity (increased CFTR activity leads to decreased ENaC activity and vice versa) (Boucher, 2003; Boucher, 2004; Schmid et al., 2011). Mechanistic studies with selective CFTR and ENaC inhibitors suggest that the sensors for regulating ASL height lie within the ASL itself (Boucher, 2003; Hobbs et al., 2013). Additionally, ATP, adenosine and other purinergic receptor agonists, adenylate cyclase and cyclic adenosine monophosphate (cAMP)-dependent protein kinases acting on CFTR and/or ENaC ensure that the ASL height is adjusted to the appropriate height, resulting in maintenance of PCL depth at approximately the length of cilia (Antunes and Cohen, 2007). If the CFTR-ENaC interaction is perturbed, the airways become “dehydrated” (i.e., the ASL height decreases), resulting in slowing or inhibition of cilia movement and impaired MCC (Munkholm and Mortensen, 2014).

Weight of evidence:
As a major Cl– channel in the respiratory epithelium, CFTR levels and function are vital for maintenance of ASL homeostasis. In vitro studies on the effects of cigarette smoke exposure on human lung primary cells and cell lines showed a reduction in ASL height, associated with decreased CFTR levels (Hassan et al., 2014; Rasmussen et al., 2014; Xu et al., 2015; Ghosh et al., 2017) and decreased Cl– current (Lambert et al., 2014; Raju et al., 2016). Moreover, pharmaceutical stimulation and inhibition of CFTR function and expression directly increased and decreased ASL height, respectively (Song et al., 2009; Van Goor et al., 2009; Van Goor et al., 2011; Tuggle et al., 2014).

Biological plausibility:
Impaired function of the CFTR and ENaC ion channels results in enhanced Na+ absorption and reduced Cl− secretion, and as a consequence, reduced ASL height. This phenomenon is well-known from studies in models of cystic fibrosis and acquired CFTR deficiency, even though the exact mechanism of the interaction between these two channels remains to be elucidated (Boucher, 2003; Hassan et al., 2014; Raju et al., 2016a; Rasmussen et al., 2014; Tarran et al., 2001a; Woodworth, 2015; Zhang et al., 2013). Additionally, evidence from studies with pharmacological agents that enhance CFTR expression and/or function or perturb the interaction between CFTR and ENaC provide further support for strong biological plausibility of this KER (Lambert et al., 2014; Van Goor et al., 2009; Van Goor et al., 2011).

Empirical evidence:
Addition of 2% cigarette smoke extract (CSE) to differentiated primary human bronchial epithelial cells (HBECs) stimulated with forskolin acutely decreased Cl− transport, which was associated with reduced ASL height and cilia beat frequency (Raju et al., 2016a).
Exposure of differentiated primary HBECs to cigarette smoke for up to 120 h significantly reduced plasma membrane CFTR expression and ASL height (Hassan et al., 2014) in one study, and reduced intracellular cAMP levels, Cl− conductance, ASL volume and cilia beat frequency in another study (Schmid et al., 2015).
Exposure of primary HBECs grown in monolayers to cigarette smoke caused a dose- and time-dependent decrease in forskolin-stimulated Cl− transport, which could be partially restored by treatment with roflumilast via a cAMP-dependent mechanism. Smoke exposure also decreased ASL height, and this effect could also be ameliorated by roflumilast (Lambert et al., 2014).
Treatment of immortalized 16HBE14o- airway epithelial cells with 10% cigarette smoke extract for 48 h resulted in significant reduction in CFTR total and cell surface protein expression as well as in ASL height (Xu et al., 2015).
Repeated exposure of differentiated primary HBECs to smoke from little cigars significantly decreased CFTR protein expression and ASL height (Ghosh et al., 2017).
CFTR protein expression was also reduced following exposure of baby hamster kidney cells expressing human CFTR (BHKCFTR) or Calu-3 lung cancer cells to cigarette smoke, resulting in cigarette smoke-induced increases in intracellular Ca2+, CFTR internalization and subsequent reduction in ASL height (Rasmussen et al., 2014).
In excised pig and human trachea preparations, addition of amiloride and CFTR activators increased ASL height. In pig trachea, CFTR inhibition prevented the increase in ASL height produced by forskolin/3-isobutyl-1-methylxanthine (IBMX). This study did not investigate dose or time responses (Song et al., 2009).
Experiments with pharmacological compounds shown to enhance CFTR cell surface expression or channel open probability in primary human bronchial epithelial cells demonstrated enhanced Cl− currents and increased ASL height (Van Goor et al., 2009; Van Goor et al., 2011).
ASL height in the excised tracheas of rats without functional CFTR expression was approx. half that of wild-type animals (Tuggle et al., 2014).
Exposure of differentiated primary HBECs to supernatant from mucopurulent material (SMM) of cystic fibrosis airways decreased amiloride-sensitive Cl− current in CFTR wild-type but not CFTR mutant HBECs. Forskolin-induced Cl− conductance was absent in treated CFTR mutant HBECs and enhanced in wild-type HBECs, where this effect was both dose- and time-dependent. Enhanced UTP-induced currents were seen in HBECs, independent of CFTR genotype. SMM treatment furthermore induced an increase in ASL height in CFTR wild-type but not mutant HBECs (Abdullah et al., 2018).
Knockdown of SPLUNC1, an allosteric regulator of ENaC, in human bronchial epithelial cells significantly reduced ENaC currents and rapidly and significantly reduced ASL height (Garcia-Caballero et al., 2009). SPLUNC1 is degraded in airway epithelia of cystic fibrosis patients, resulting in failure of ENaC internalization and, consequently, increased ENaC activity. Addition of recombinant SPLUNC1 or sputum supernatants from healthy subjects significantly elevated ASL height in HBECs (Hobbs et al., 2013; Webster et al., 2018).
Knock-down of β-ENaC mRNA in HBECs resulted in significantly reduced amiloride-sensitive short-circuit (Na+) currents and significantly increased ASL height (Gianotti et al., 2013). Knockdown of ENaC mRNA in BMI-1 transduced cystic fibrosis BECs resulted in nearly 50% reduction in amiloride short-circuit currents, a ca. 1.5 fold increase in ASL height and increased cilia beat frequency (Tagalakis et al., 2018).
Inhibition of channel activating proteases, including prostasin, matriptase, and furin, in ΔF508 cystic fibrosis airway epithelia by QUB-TL1 increased intracellular ENaC, decreased ENaC-mediated Na+ transport and increased ASL height (Reihill et al., 2016).
In excised tracheas and bronchi from mice overexpressing the β-ENaC subunit in lower airway epithelia, amiloride-sensitive Na+ transport was increased ca. 2- to 3-fold, and ASL was significantly depleted (Mall et al., 2004).

Uncertainties and inconsistencies:
The process of reabsorption of excess liquid to regulate ASL height is also known as “isosmotic volume hypothesis” or “isotonic volume transport/mucus clearance hypothesis” and implies that CFTR assumes a critical role in regulating ASL height by inhibiting ENaC activity (Ganesan et al., 2013; Matsui et al., 1998). However, an alternative, opposing hypothesis exists, the “hypotonic hypothesis” which states “that normal airway epithelia are covered by an ASL with a [NaCl] sufficiently low (≤ 50 mM NaCl) to activate defensins and create an antimicrobial “shield” on airway surfaces”, and there is evidence to both support and refute it (Cowley et al., 1997; Goldman et al., 1997; Jayaraman et al., 2001; Knowles et al., 1997; Landry and Eidelman, 2001; Matsui et al., 1998; Tarran et al., 2001a; Tarran et al., 2001b; Verkman et al., 2003). Other studies suggest the involvement of additional ion channels such as alternative chloride channels (Grasemann et al., 2007) and cyclic nucleotide-gated cation channels, particularly in the alveolar epithelium (Schwiebert et al., 1997; Wilkinson et al., 2011) in the regulation of ASL height.
In addition, one study showing that instillation of Pseudomonas aeruginosa-laden agarose beads into excised swine tracheas significantly increased ASL height, and that this increase could be blocked by pre-incubation with the CFTR inhibitor CFTRinh172 (100 μM, 30 minutes) (Luan et al., 2014) presents an inconsistency with the available evidence presented here.

Known modulating factors:
Unknown

Quantitative understanding:
While there are convincing quantitative data in support of this KER, it becomes clear from the review of the evidence that the downstream KE can only be modulated to a certain extent (e.g., maximal decrease in ASL height did not exceed 50% in the majority of studies), independent of the extent of change in the upstream KE. In addition, the available temporal data indicates that acute exposures predominantly cause a transient, rather than a lasting change in the downstream KE. Since chronic treatment data are not available, we judge our quantitative understanding as being moderate.

Response-response relationship:
Treatment of fully differentiated primary human bronchial epithelial cells (HBECs) with 2% cigarette smoke extract (CSE; bubbling 10 puffs of smoke from one 3R4F reference into 1 mL DMSO, at 2 s/10 mL puff, 10 puffs over 3 min; defined as 100%) for 20 minutes reduced CFTR channel activity by 50% and ASL by approx. 2-fold (Raju et al., 2016).
Apical treatment of primary HBECs grown in monolayers with 2% CSE (not further described) for 24 h decreased forskolin-induced Cl− currents by ca. 20% and ASL height by approx. 25%, and this could be counteracted by co-treatment with 10 µM ivacaftor, a CFTR potentiator known to significantly augment cAMP-mediated ion transport activity (Sloane et al., 2012).
Exposure of primary HBECs to cigarette smoke (5 min, ca. 12 puffs at 1 puff every 30 s; generated according to ISO standards) resulted in efficient removal of CFTR from the plasma membrane and a ca. 2-fold reduction in ASL height (Xu et al., 2015).
Exposure of primary HBECs, differentiated at the air-liquid interface, to cigarette smoke from 1 cigarette (ten 35-mL puffs, 2R4F reference cigarette) nearly abolished responses of the transepithelial electric potential difference Vt to ADO (i.e., blocking the ADO-A2b-cAMP-CFTR- active ion transport) and significantly decreased ASL volume/height by approx. 2-fold after 30 min (Clunes et al., 2012).
Exposure of fully differentiated primary HBECs to 30 puffs of whole smoke from 2 cigarettes (generated according to ISO standards) every day for 5 days (120 h) resulted in a ca. 40% reduction in CFTR expression and approx. 50% reduction in ASL height (Hassan et al., 2014).
Exposure of primary human airway epithelial cells grown in monolayers to whole smoke (3R4F reference cigarette; inExpose exposure system; 3L/min) resulted in significant reduction of CFTR Cl− currents (ca. 40% for a 30-min exposure) and significantly decreased ASL depth from 11.4± 4.1 to 5.6± 2.0 µm (Lambert et al., 2014).
Exposure of fully differentiated primary HBECs to smoke from 1 cigarette or little cigar every day for 5 days (1 × 35 ml puff per 30 second, up to a butt length of 36 mm) significantly reduced CFTR protein expression by ca. 2- to 4-fold and ASL height by 10 to 20% (Ghosh et al., 2017).
Cell surface CFTR protein expression was reduced by ca. 70% following exposure of baby hamster kidney cells expressing human CFTR (BHKCFTR) to cigarette smoke for 10 min (3R4F reference cigarette, 1 puff per min according to ISO standards). This was accompanied by a significant reduction in ASL height by approx. 50% (Rasmussen et al., 2014).
Treatment of primary HBECs from a cystic fibrosis patient with the ΔF508 mutation, grown as monolayer at the air-liquid interface, with the CFTR corrector VX-809 for 48 h increased CFTR maturation by ca. 8-fold and enhanced Cl− transport by approx. 4-fold, from 1.9±0.4 to 7.8±1.3 μA/cm2. VX-809 treatment for 5 days increased ASL height from 4.5±0.2 to 6.7±0.5 μm. Addition of 3 μM VX-770 further increased the ASL height to 9.2±0.2 μm (Van Goor et al., 2011). Treatment of primary HBECs from a G551D/ΔF508 cystic fibrosis patient, grown as monolayer at the air-liquid interface, with the CFTR potentiator VX-770 (10 µM) for 72 h dose-dependently increased forskolin-mediated Cl− currents by ca. 10-fold to 27±2 μA/cm2 and ASL volume to 125% that of controls (Van Goor et al., 2009).
ASL depth in the excised tracheas of rats without functional CFTR expression was approx. half that of wild-type animals (Tuggle et al., 2014).
Knockdown of mRNAs for the α- and β-ENaC subunits resulted in a ca. 70% decrease in amiloride-sensitive currents and a significant increase in ASL height from 6.8±0.5 and 7.4±0.5 µm to 9.8±0.6 and 9.6±0.8 µm in non-CF and CF epithelia, respectively (Gianotti et al., 2013).
Knockdown of α-ENaC mRNA in BMI1-transduced cystic fibrosis bronchial epithelial cells resulted in ca. 50% reduction in protein expression, reduction in amiloride-sensitive short-circuit current from 11.5 (siRNA control) to 6.4 μA/cm2 and increase in ASL height from 7.9 (siRNA control) to 12.1 μm (Tagalakis et al., 2018).
Overexpression of the β-ENaC subunit in mouse airways increased basal and amiloride-sensitive short-circuit currents approx. 2-fold (excised tracheas; compared to wild-type) and significantly reduced ASL height in bronchi and tracheas (by approx. 2 µm) (Mall et al., 2004).

Time scale:
Treatment of fully differentiated primary HBECs with 2% CSE (bubbling 10 puffs of smoke from one 3R4F reference into 1 mL DMSO, at 2 s/10 mL puff, 10 puffs over 3 minutes; defined as 100%) for 24 h decreased total CFTR expression and cell surface CFTR expression by approx. 20 and 25%, respectively, but treatment for 20 min did not. A 50% reduction in CFTR channel activity occurred immediately after addition of CSE and lasted for at least 20 minutes. A 2-fold reduction in ASL height was seen after 20 minutes, and ASL height was only partially restored at 1 h after CSE treatment (Raju et al., 2016a).
Following exposure of primary HBECs, differentiated at the air-liquid interface, to cigarette smoke from 1 cigarette (ten 35-mL puffs, 2R4F reference cigarette), ASL volume/height was significantly decreased by approx. 2-fold after 30 min. This decrease lasted for >2.5 h, and ASL height was restored at 4 h post-exposure (Clunes et al., 2012).
Exposure of BHKCFTR cells to cigarette smoke for 10 min (3R4F reference cigarette, 1 puff per min according to ISO standards) resulted in a reduction in ASL height by approx. 50% within 30 min; the decrease lasted for up to 1 h post-exposure (Rasmussen et al., 2014).
Exposure of fully differentiated primary human HBECs to 30 puffs of whole smoke from 2 cigarettes (generated according to ISO standards) was sufficient to decrease ASL height by approx. 50% within 1 h of exposure, and following daily exposure for another 4 days, ASL height remained at around this level (Hassan et al., 2014).
Exposure of fully differentiated primary HBECs to whole smoke from four 3R4F reference cigarettes (generated according to ISO standard 3308; Vitrocell VC10 exposure system) resulted in a small, non-significant increase in ASL volume 4 h post-exposure. ASL volume decreased to baseline levels 7 h post-exposure and continued to drop below baseline levels until 24 h post-exposure (Schmid et al., 2015).
ASL height of primary HBECs dropped within 30 min of exposure to cigarette smoke (5 min, ca. 12 puffs at 1 puff every 30 seconds). ASL height stayed at that reduced level up to until 70 min post-exposure (Xu et al., 2015).
The maximum effect of VX-809 treatment on Cl− currents of primary human bronchial epithelial cells, grown as monolayer at the air-liquid interface, occurred following 24 h, and Cl– transport returned to uncorrected levels within 48 h of compound washout (concurrent ASL data not available) (Van Goor et al., 2011).

Feedback loops:
Unknown

Taxonomic applicability:
Phylogenetic analysis of CFTR DNA sequences across multiple species suggests a close evolutionary relationship between human and primate CFTR, followed by rabbit, guinea pig, equine, ovine, and bovine CFTR, whereas rodent CFTR DNA largely diverges from the human DNA (Chen et al., 2001). Of note, CFTR ion permeability differs from species to species (Higgins, 1992). For example, murine CFTR displays reduced channel activity compared with its human counterpart, while ovine CFTR exhibits higher ATP sensitivity, greater single-channel conductance and larger open probability than human CFTR. Moreover, sensitivity to pharmacological agents able to potentiate or block CFTR gating varies greatly from species to species (Bose et al., 2015). Therefore, results from animal studies are not directly transferable to human.
To date, ASL has been investigated in several species including mice, rats, guinea pigs, ferrets, cats, dogs, cows, monkeys, and humans. Although most studies provide data on its composition rather than its height, it is reasonable to assume that regulation of ASL height is equally critical to MCC across these species.
CFTR dysfunction as a consequence of inherited CFTR gene defects is studied in pediatric as well as adult cystic fibrosis patients. Acquired CFTR dysfunction following inhalation exposures (e.g. to cigarette smoke) may also apply to both pediatric and adult populations, depending on the setting and type of exposure, and this also applies to decreased ASL height.
To our knowledge, the role of gender has not been systematically evaluated in acquired CFTR dysfunction and its impact on ASL height. It is thought that the observed suppression of CFTR expression and impairment of CFTR function in cigarette smokers is a contributing factor to the pathogenesis of chronic obstructive pulmonary disease (COPD)(Dransfield et al., 2013; Raju et al., 2016). The main risk factor for COPD is cigarette smoking, and COPD is more common in men than in women, which may be directly related to the higher prevalence of smoking in men, although this gender gap is closing (Hitchman and Fong, 2011; Ntritsos et al., 2018; Syamlal et al., 2014). Nevertheless, the available clinical evidence in support of this AOP suggests that there is no remarkable gender difference.

References:
Antunes, M.B., and Cohen, N.A. (2007). Mucociliary clearance–a critical upper airway host defense mechanism and methods of assessment. Curr. Opin. Allergy Clin. Immunol. 7, 5-10.
Bose, S.J., Scott-Ward, T.S., Cai, Z., and Sheppard, D.N. (2015). Exploiting species differences to understand the CFTR Cl− channel. Biochem. Soc. Transact. 43, 975-982.
Boucher, R. (2003). Regulation of airway surface liquid volume by human airway epithelia. Pflügers Arch. 445, 495-498.
Boucher, R.C. (2004). New concepts of the pathogenesis of cystic fibrosis lung disease. Eur. Respir. J. 23, 146-158.
Chen, J.-M., Cutler, C., Jacques, C., Bœuf, G., Denamur, E., Lecointre, G., et al. (2001). A combined analysis of the cystic fibrosis transmembrane conductance regulator: implications for structure and disease models. Mol. Biol. Evol. 18., 1771-1788.
Clunes, L.A., Davies, C.M., Coakley, R.D., Aleksandrov, A.A., Henderson, A.G., Zeman, K.L., et al. (2012). Cigarette smoke exposure induces CFTR internalization and insolubility, leading to airway surface liquid dehydration. FASEB J. 26, 533-545.
Cowley, E., Wang, C., Gosselin, D., Radzioch, D., and Eidelman, D. (1997). Mucociliary clearance in cystic fibrosis knockout mice infected with Pseudomonas aeruginosa. European Respiratory Journal 10, 2312-2318.
Downs, C.A., Kreiner, L.H., Trac, D.Q., and Helms, M.N. (2013). Acute Effects of Cigarette Smoke Extract on Alveolar Epithelial Sodium Channel Activity and Lung Fluid Clearance. Am. J. Respir. Cell Mol. Biol. 49, 251-259.
Dransfield, M.T., Wilhelm, A.M., Flanagan, B., Courville, C., Tidwell, S.L., Raju, S.V., et al. (2013). Acquired cystic fibrosis transmembrane conductance regulator dysfunction in the lower airways in COPD. Chest 144, 498-506.
Ganesan, S., Comstock, A.T., and Sajjan, U.S. (2013). Barrier function of airway tract epithelium. Tissue Barriers 1, e24997.
Garcia-Caballero, A., Rasmussen, J.E., Gaillard, E., Watson, M.J., Olsen, J.C., Donaldson, S.H., et al. (2009). SPLUNC1 regulates airway surface liquid volume by protecting ENaC from proteolytic cleavage. Proc. Natl. Acad. Sci. U. S. A. 106, 11412-11417.
Ghosh, A., Abdelwahab, S.H., Reeber, S.L., Reidel, B., Marklew, A.J., Garrison, A.J., et al. (2017). Little Cigars are More Toxic than Cigarettes and Uniquely Change the Airway Gene and Protein Expression. Sci. Rep. 7, 46239.
Gianotti, A., Melani, R., Caci, E., Sondo, E., Ravazzolo, R., Galietta, L.J., et al. (2013). Epithelial sodium channel silencing as a strategy to correct the airway surface fluid deficit in cystic fibrosis. Am. J. Respir. Cell Mol. Biol. 49, 445-452.
Goldman, M.J., Anderson, G.M., Stolzenberg, E.D., Kari, U.P., Zasloff, M., and Wilson, J.M. (1997). Human β-defensin-1 is a salt-sensitive antibiotic in lung that is inactivated in cystic fibrosis. Cell 88, 553-560.
Grasemann, H., Stehling, F., Brunar, H., Widmann, R., Laliberte, T.W., Molina, L., et al. (2007). Inhalation of Moli1901 in patients with cystic fibrosis. Chest 131, 1461-1466.
Hassan, F., Xu, X., Nuovo, G., Killilea, D.W., Tyrrell, J., Da Tan, C., et al. (2014). Accumulation of metals in GOLD4 COPD lungs is associated with decreased CFTR levels. Respir. Res. 15, 69.
Higgins, C.F. (1992). ABC transporters: from microorganisms to man. Ann. Rev. Cell Biol. 8, 67-113.
Hitchman, S.C., and Fong, G.T. (2011). Gender empowerment and female-to-male smoking prevalence ratios. Bull. World Health Organ. 89, 195-202.
Hobbs, C.A., Blanchard, M.G., Alijevic, O., Tan, C.D., Kellenberger, S., Bencharit, S., et al. (2013). Identification of the SPLUNC1 ENaC-inhibitory domain yields novel strategies to treat sodium hyperabsorption in cystic fibrosis airway epithelial cultures. Am. J. Physiol. Lung Cell. Mol. Physiol. 305(12), L990-L1001.
Jayaraman, S., Song, Y., Vetrivel, L., Shankar, L., and Verkman, A.S. (2001). Noninvasive in vivo fluorescence measurement of airway-surface liquid depth, salt concentration, and pH. J. Clin. Invest. 107, 317-324.
Knowles, M.R., Robinson, J.M., Wood, R.E., Pue, C.A., Mentz, W.M., Wager, G.C., et al. (1997). Ion composition of airway surface liquid of patients with cystic fibrosis as compared with normal and disease-control subjects. J. Clin. Invest. 100, 2588-2595.
Lambert, J.A., Raju, S.V., Tang, L.P., McNicholas, C.M., Li, Y., Courville, C.A., et al. (2014). Cystic fibrosis transmembrane conductance regulator activation by roflumilast contributes to therapeutic benefit in chronic bronchitis. Am. J. Respir. Cell Mol. Biol. 50, 549-558.
Landry, J.S., and Eidelman, D.H. (2001). Airway surface liquid: end of the controversy? J. Gen. Physiol. 117, 419-422.
Luan, X., Campanucci, V.A., Nair, M., Yilmaz, O., Belev, G., Machen, T.E., et al. (2014). Pseudomonas aeruginosa triggers CFTR-mediated airway surface liquid secretion in swine trachea. Proc. Natl. Acad. Sci. U.S.A. 111, 12930-12935.
Mall, M., Grubb, B.R., Harkema, J.R., O'Neal, W.K., and Boucher, R.C. (2004). Increased airway epithelial Na+ absorption produces cystic fibrosis-like lung disease in mice. Nat. Med. 10, 487.
Matsui, H., Grubb, B.R., Tarran, R., Randell, S.H., Gatzy, J.T., Davis, C.W., et al. (1998). Evidence for periciliary liquid layer depletion, not abnormal ion composition, in the pathogenesis of cystic fibrosis airways disease. Cell 95, 1005-1015.
Munkholm, M., and Mortensen, J. (2014). Mucociliary clearance: pathophysiological aspects. Clin. Physiol. Funct. Imaging 34, 171-177.
Ntritsos, G., Franek, J., Belbasis, L., Christou, M.A., Markozannes, G., Altman, P., et al. (2018). Gender-specific estimates of COPD prevalence: a systematic review and meta-analysis. Int. J. Chron. Obstruct. Pulmon. Dis. 13, 1507.
Raju, S.V., Lin, V.Y., Liu, L., Mcnicholas, C.M., Karki, S., Sloane, P.A., et al. (2016). The Cftr Potentiator Ivacaftor Augments Mucociliary Clearance Abrogating Cftr Inhibition by Cigarette Smoke. Am. J. Respir. Cell Mol. Biol. 56, 99-108.
Raju, S.V., Solomon, G.M., Dransfield, M.T., and Rowe, S.M. (2016). Acquired cystic fibrosis transmembrane conductance regulator dysfunction in chronic bronchitis and other diseases of mucus clearance. Clin. Chest Med. 37, 147-158.
Rasmussen, J.E., Sheridan, J.T., Polk, W., Davies, C.M., and Tarran, R. (2014). Cigarette smoke-induced Ca2+ release leads to cystic fibrosis transmembrane conductance regulator (CFTR) dysfunction. J. Biol. Chem. 289, 7671-7681.
Reihill, J.A., Walker, B., Hamilton, R.A., Ferguson, T.E., Elborn, J.S., Stutts, M.J., et al. (2016). Inhibition of protease–epithelial sodium channel signaling improves mucociliary function in cystic fibrosis airways. Am. J. Respir. Crit. Care Med. 194, 701-710.
Schmid, A., Clunes, L.A., Salathe, M., Verdugo, P., Dietl, P., Davis, C.W., et al. (2011). "Nucleotide-mediated airway clearance," in Purinergic Regulation of Respiratory Diseases. Springer), 95-138.
Schwiebert, E.M., Potter, E.D., Hwang, T.H., Woo, J.S., Ding, C., Qiu, W., et al. (1997). cGMP stimulates sodium and chloride currents in rat tracheal airway epithelia. Am. J. Physiol. Cell Physiol. 272, C911-C922.
Shlyonsky, V., Boom, A., and Mies, F. (2016). Hydrogen Peroxide and Sodium Transport in the Lung and Kidney. Biomed Res. Int. 2016, 9512807.
Song, Y., Namkung, W., Nielson, D.W., Lee, J.-W., Finkbeiner, W.E., and Verkman, A.S. (2009). Airway surface liquid depth measured in ex vivo fragments of pig and human trachea: dependence on Na+ and Cl− channel function. Am. J. Physiol. Lung Cell. Mol. Physiol. 297, L1131-L1140.
Syamlal, G., Mazurek, J.M., and Dube, S.R. (2014). Gender differences in smoking among US working adults. Am. J. Prev. Med. 47, 467-475.
Tagalakis, A.D., Munye, M.M., Ivanova, R., Chen, H., Smith, C.M., Aldossary, A.M., et al. (2018). Effective silencing of ENaC by siRNA delivered with epithelial-targeted nanocomplexes in human cystic fibrosis cells and in mouse lung. Thorax 73, 847-856.
Tarran, R., Grubb, B., Parsons, D., Picher, M., Hirsh, A., Davis, C., et al. (2001a). The CF salt controversy: in vivo observations and therapeutic approaches. Mol. Cell 8, 149-158.
Tarran, R., Grubb, B.R., Gatzy, J.T., Davis, C.W., and Boucher, R.C. (2001b). The relative roles of passive surface forces and active ion transport in the modulation of airway surface liquid volume and composition. J. Gen. Physiol. 118, 223-236.
Tuggle, K.L., Birket, S.E., Cui, X., Hong, J., Warren, J., Reid, L., et al. (2014). Characterization of Defects in Ion Transport and Tissue Development in Cystic Fibrosis Transmembrane Conductance Regulator (CFTR)-Knockout Rats. PloS ONE 9, e91253.
Van Goor, F., Hadida, S., Grootenhuis, P.D.J., Burton, B., Cao, D., Neuberger, T., et al. (2009). Rescue of CF airway epithelial cell function in vitro by a CFTR potentiator, VX-770. Proc. Natl. Acad. Sci. U. S. A. 106, 18825-18830.
Van Goor, F., Hadida, S., Grootenhuis, P.D.J., Burton, B., Stack, J.H., Straley, K.S., et al. (2011). Correction of the F508del-CFTR protein processing defect in vitro by the investigational drug VX-809. Proc. Natl. Acad. Sci. U. S. A. 108, 18843-18848.
Verkman, A., Song, Y., and Thiagarajah, J.R. (2003). Role of airway surface liquid and submucosal glands in cystic fibrosis lung disease. Am. J. Physiol. Cell Physiol. 28, C2-C15.
Webster, M.J., Reidel, B., Tan, C.D., Ghosh, A., Alexis, N.E., Donaldson, S.H., et al. (2018). SPLUNC1 Degradation by the Cystic Fibrosis Mucosal Environment Drives Airway Surface Liquid Dehydration. Eur. Respir. J. 52, 1800668.
Wilkinson, W.J., Benjamin, A.R., De Proost, I., Orogo-Wenn, M.C., Yamazaki, Y., Staub, O., et al. (2011). Alveolar epithelial CNGA1 channels mediate cGMP-stimulated, amiloride-insensitive, lung liquid absorption. Pflügers Arch. 462, 267-279.
Woodworth, B.A. (2015). Resveratrol ameliorates abnormalities of fluid and electrolyte secretion in a hypoxia‐Induced model of acquired CFTR deficiency. Laryngoscope 125, S1-S13.
Xu, X., Balsiger, R., Tyrrell, J., Boyaka, P.N., Tarran, R., and Cormet-Boyaka, E. (2015). Cigarette smoke exposure reveals a novel role for the MEK/ERK1/2 MAPK pathway in regulation of CFTR. Biochim. Biophys. Acta 1850, 1224-1232.
Zhang, S., Blount, A.C., McNicholas, C.M., Skinner, D.F., Chestnut, M., Kappes, J.C., et al. (2013). Resveratrol enhances airway surface liquid depth in sinonasal epithelium by increasing cystic fibrosis transmembrane conductance regulator open probability. PloS ONE 8, e81589.